MNXR204227: reaction in the MetaNetX namespace

Reaction: N-acetyl-beta-neuraminate (MNXM1106047) + GT1b (MNXM1564006) = GQ1 (MNXM1564000) + H2O (WATER)
Not balanced or not checked.
Compounds:
- N-acetyl-beta-neuraminate (MNXM1106047; chebi:58705), C11H18NO9, charge -1, SMILES CC(=O)N[C@H]1[C@H]([C@H](O)[C@H](O)CO)O[C@](O)(C(=O)[O-])C[C@@H]1O
- GT1b (MNXM1564006; vmhM:gt1b_hs), C78H127N5O47*, charge -3, SMILES [*]C(=O)N[C@@H](CO[C@@H]1O[C@H](CO)[C@@H](O[C@@H]2O[C@H](CO)[C@H](O[C@@H]3O[C@H](CO)[C@H](O)[C@H](O[C@@H]4O[C@H](CO)[C@H](O)[C@H](O[C@]5(C(=O)[O-])C[C@H](O)[C@@H](NC(C)=O)C([C@H](O)[C@H](O)CO)O5)[C@H]4O)[C@H]3NC(C)=O)[C@H](O[C@]3(C(=O)[O-])C[C@H](O)[C@@H](NC(C)=O)C([C@H](O)[C@@H](CO)O[C@]4(C(=O)[O-])C[C@H](O)[C@@H](NC(C)=O)C([C@H](O)[C@H](O)CO)O4)O3)[C@H]2O)[C@H](O)[C@H]1O)[C@H](O)/C=C/CCCCCCCCCCCCC
- GQ1 (MNXM1564000; vmhM:gq1), C89H147N6O55*, charge 0, SMILES [*]C(=O)N[C@@H](CO[C@@H]1O[C@H](CO)[C@@H](O[C@@H]2O[C@H](CO)[C@H](O[C@@H]3O[C@H](CO)[C@H](O)[C@H](O[C@@H]4O[C@H](CO)[C@H](O)[C@H](O[C@]5(C(=O)O)C[C@H](O)[C@@H](NC(C)=O)[C@H]([C@H](O)[C@@H](CO)O[C@]6(C(=O)O)C[C@H](O)[C@@H](NC(C)=O)[C@H]([C@H](O)[C@H](O)CO)O6)O5)[C@H]4O)[C@H]3NC(C)=O)[C@H](O[C@]3(C(=O)O)C[C@H](O)[C@@H](NC(C)=O)[C@H]([C@H](O)[C@@H](CO)O[C@]4(C(=O)O)C[C@H](O)[C@@H](NC(C)=O)[C@H]([C@H](O)[C@H](O)CO)O4)O3)[C@H]2O)[C@H](O)[C@H]1O)[C@H](O)/C=C/CCCCCCCCCCCCC
- H2O (WATER; mnx:WATER), H2O, charge 0, SMILES [H]O[H]

The same reaction in each source database:
- VMH ANH: N-acetylneuraminate + GT1b => Water + GQ1
